PCNA-CHL12-RFC2-5 complex

Organism: Homo sapiens

Subunits:
Chromosome transmission fidelity protein 18 homolog (CHTF18, UniProt Q8WVB6). Chromosome cohesion factor involved in sister chromatid cohesion and fidelity of chromosome transmission. Component of one of the cell nuclear antigen loader complexes, CTF18-replication factor C (CTF18-RFC), which consists of CTF18, CTF8, DCC1, RFC2, RFC3, RFC4 and RFC5. The CTF18-RFC complex binds to single-stranded and primed DNAs and has weak ATPase activity that is stimulated by the presence of primed DNA, replication protein A (RPA) and by proliferating cell nuclear antigen (PCNA). The CTF18-RFC complex catalyzes the ATP-dependent loading of PCNA onto primed and gapped DNA. It also interacts with and stimulates DNA polymerase POLH.
Proliferating cell nuclear antigen (PCNA, UniProt P12004)
Replication factor C subunit 2 (RFC2, UniProt P35250). The elongation of primed DNA templates by DNA polymerase delta and epsilon requires the action of the accessory proteins proliferating cell nuclear antigen (PCNA) and activator 1. This subunit binds ATP (By similarity).
Replication factor C subunit 3 (RFC3, UniProt P40938). The elongation of primed DNA templates by DNA polymerase delta and epsilon requires the action of the accessory proteins proliferating cell nuclear antigen (PCNA) and activator 1.
Replication factor C subunit 4 (RFC4, UniProt P35249). The elongation of primed DNA templates by DNA polymerase delta and epsilon requires the action of the accessory proteins proliferating cell nuclear antigen (PCNA) and activator 1. This subunit may be involved in the elongation of the multiprimed DNA template.
Replication factor C subunit 5 (RFC5, UniProt P40937). The elongation of primed DNA templates by DNA polymerase delta and epsilon requires the action of the accessory proteins proliferating cell nuclear antigen (PCNA) and activator 1.